pyruvate fermentation to acetoin III

3 reactions in ModelSEED biochemistry, ordered through shared intermediates.

1. pyruvate carboxy-lyase (acetaldehyde-forming) (rxn00168): Pyruvate + H+ => CO2 + Acetaldehyde. EC 4.1.1.1; dG'0 -3.5 +/- 1.2 kcal/mol (Group contribution)
2. Acetaldehyde condensation (rxn13211): 2 Acetaldehyde <=> ACTN. dG'0 -2.3 +/- 0.7 kcal/mol (eQuilibrator)
3. pyruvate decarboxylase (acetoin-forming) (rxn13394): Pyruvate + H+ + Acetaldehyde <=> CO2 + ACTN

Classes: Pyruvate Fermentation to Acetoin; Fermentation of Pyruvate; ; Generation of Precursor Metabolite and Energy

Contains: acetaldehyde biosynthesis II